A KEGG ortholog group

[Pathways]
* Endocrine resistance (map01522)
* Dorso-ventral axis formation (map04320)
* Notch signaling pathway (map04330)
* Thyroid hormone signaling pathway (map04919)
* Human papillomavirus infection (map05165)
* Pathways in cancer (map05200)
* MicroRNAs in cancer (map05206)
* Breast cancer (map05224)

[Diseases]
* Breast cancer (H00031)

The ortholog described above: Notch 4
KEGG ortholog K20996
Symbol: NOTCH4

[Genes in model organisms]
* Homo sapiens (human): NOTCH4
* Mus musculus (house mouse): Notch4
* Rattus norvegicus (rat): Notch4

[References]
* Li L et al. Cloning, characterization, and the complete 56.8-kilobase DNA sequence of the human NOTCH4 gene. Genomics 51:45-58 (1998) PMID:9693032
